Oxidoreduction of electron transfer metabolites in Clostridioides difficile 630
Subsystem of Larocque2014 - Clostridium metabolic network reconstruction (BioModels MODEL1407050000), a genome-scale metabolic model of Clostridioides difficile 630. It holds 8 reactions.

1. NADH:ubiquinol-8 oxidoreductase (ID_427), EC 1.6.5.3
   NAD+ + ubiquinol-8 <-> NADH + H+ + ubiquinone-8  (cytosol)

2. ferredoxin-NAD+ reductase (ID_567), EC 1.18.1.3
   NAD+ + H+ + 2 reduced ferredoxin <-> NADH + 2 oxidized ferredoxin  (cytosol)

3. succinyl-CoA reductase (ID_48), EC 1.2.1.76
   H+ + NADPH + succinyl-CoA -> CoA + NADP+ + succinate semialdehyde  (cytosol)

4. carbon dioxide:ferredoxin oxidoreductase (ID_378), EC 1.2.7.4
   CO2 + 2 H+ + reduced ferredoxin -> H2O + oxidized ferredoxin + carbon monoxide  (cytosol)

5. carbon monoxide:acceptor oxidoreductase (ID_467), EC 1.2.99.2
   H2O + oxidized electron acceptor + carbon monoxide -> reduced electron acceptor + CO2  (cytosol)

6. hydrogen:ferredoxin oxidoreductase (ID_650), EC 1.12.7.2
   2 H+ + 2 reduced ferredoxin -> 2 oxidized ferredoxin + H2  (cytosol)

7. ferredoxin-NADP+ reductase (ID_244), EC 1.18.1.2
   H+ + NADP+ + 2 reduced ferredoxin -> NADPH + 2 oxidized ferredoxin  (cytosol)

8. carbon dioxide reductase (ID_316), EC 1.2.1.43
   CO2 + H+ + NADPH -> NADP+ + formate  (cytosol)